RHEA:29615: alpha-maltotriose + beta-maltose = alpha-maltotetraose + beta-D-glucose

Left side:
- alpha-maltotriose [α-maltotriose]: CHEBI:27931; formula C18H32O16, charge 0; SMILES OC[C@H]1O[C@H](O[C@H]2[C@H](O)[C@@H](O)[C@@H](O[C@H]3[C@H](O)[C@@H](O)[C@@H](O)O[C@@H]3CO)O[C@@H]2CO)[C@H](O)[C@@H](O)[C@@H]1O
- beta-maltose [β-maltose]: CHEBI:18147; formula C12H22O11, charge 0; SMILES OC[C@H]1O[C@H](O[C@H]2[C@H](O)[C@@H](O)[C@H](O)O[C@@H]2CO)[C@H](O)[C@@H](O)[C@@H]1O
Right side:
- alpha-maltotetraose [α-maltotetraose]: CHEBI:61988; formula C24H42O21, charge 0; SMILES OC[C@H]1O[C@H](O[C@H]2[C@H](O)[C@@H](O)[C@@H](O[C@H]3[C@H](O)[C@@H](O)[C@@H](O[C@H]4[C@H](O)[C@@H](O)[C@@H](O)O[C@@H]4CO)O[C@@H]3CO)O[C@@H]2CO)[C@H](O)[C@@H](O)[C@@H]1O
- beta-D-glucose [β-D-glucose]: CHEBI:15903; formula C6H12O6, charge 0; SMILES OC[C@H]1O[C@@H](O)[C@H](O)[C@@H](O)[C@@H]1O
Reaction SMILES (left to right): OC[C@H]1O[C@H](O[C@H]2[C@H](O)[C@@H](O)[C@@H](O[C@H]3[C@H](O)[C@@H](O)[C@@H](O)O[C@@H]3CO)O[C@@H]2CO)[C@H](O)[C@@H](O)[C@@H]1O.OC[C@H]1O[C@H](O[C@H]2[C@H](O)[C@@H](O)[C@H](O)O[C@@H]2CO)[C@H](O)[C@@H](O)[C@@H]1O>>OC[C@H]1O[C@H](O[C@H]2[C@H](O)[C@@H](O)[C@@H](O[C@H]3[C@H](O)[C@@H](O)[C@@H](O[C@H]4[C@H](O)[C@@H](O)[C@@H](O)O[C@@H]4CO)O[C@@H]3CO)O[C@@H]2CO)[C@H](O)[C@@H](O)[C@@H]1O.OC[C@H]1O[C@@H](O)[C@H](O)[C@@H](O)[C@@H]1O
Status: approved, chemically balanced.
Cross-references: EcoCyc AMYLOMALT-RXN; MetaCyc AMYLOMALT-RXN

Literature: PMID:9529892
